Automatic matches of the figure's words to Homo sapiens gene names (unchecked): MTOR, AMH, CYP19A1

Caption: Impact of a high-fat diet on the ovarian folliculogenesis. Hyperleptinemia determines a systemic endocrine imbalance which has deleterious effects on the follicular pool. As a result, processes encompassing each step of the ovarian folliculogenesis (early, late, and ovulation) are affected. In early folliculogenesis, high-fat diet-dependent deregulation of key proliferative and survival pathways (mTOR, PI3K/AKT/FOXO3 and SIRT1) causes defects in the primordial follicle activation process. Alterations of the insulin and the angiogenic pathways together with an increased production of AMH are then responsible for an impaired progression to the next steps of folliculogenesis. In detail, overstimulation of the insulin pathway causes excessive T production (by theca cells) that GCs are not able to convert into the estrogen E2. Dysfunctional behavior in the angiogenic factors leads to poor follicular vascularization. In addition, high AMH levels make the follicles more resistant to the action of FSH, resulting in the inhibition of the follicular maturation up to ovulation. Finally, menstrual cycle disorders and anovulation are consequences of the above-deregulated processes. List of abbreviations included in the figure: the mammalian target of rapamycin (mTOR) phosphoinositide 3-kinases (PI3K); AKT serine/threonine kinase (AKT); forkhead box O3 (FOXO3); sirtuin1 (SIRT1); anti-Müllerian hormone (AMH); follicle stimulating hormone (FSH); testosterone (T); estradiol (E2); aromatase (CYP19A1). Image created with Biorender.com.
Paper: High-Fat Diet and Female Fertility across Lifespan: A Comparative Lesson from Mammal Models. Chiara Di Berardino, et al. Nutrients. 2022 Oct;14(20):4341. PMC9610022, F3
Pathway figure: High-Fat Diet and Female Fertility across Lifespan: A Comparative Lesson from Mammal Models
